L-citrulline biosynthesis

Source: MetaCyc pathway diagram

Processes:
1. an electron-transfer quinone [plasma membrane] + pro => H+ + (S)-1-pyrroline-5-carboxylate + an electron-transfer quinol [plasma membrane]
   catalysed by: AT5G38710 [mitochondrion]; At3g30775 [mitochondrion]; Put1; mitochondrial proline dehydrogenase 1 [mitochondrial inner membrane]
2. H2O + H+ + (S)-1-pyrroline-5-carboxylate => L-glutamate-5-semialdehyde
3. glu + ATP => ADP + γ-L-glutamyl 5-phosphate
   catalysed by: δ1-pyrroline-5-carboxylate synthetase; glutamate-5-semialdehyde dehydrogenase / glutamate 5-kinase (inhibited by ADP, pro); GK [mitochondrion]; ProB (needs or is activated by Mg2+) (inhibited by ADP, pro)
4. NADPH + γ-L-glutamyl 5-phosphate + H+ => NADP+ + phosphate + L-glutamate-5-semialdehyde
   catalysed by: δ1-pyrroline-5-carboxylate synthetase; ProA (inhibited by 3-(phosphonoacetylamido)-L-alanine, Ni2+, Cu2+, p-chloromercuribenzoate); GK [mitochondrion]; glutamate-5-semialdehyde dehydrogenase / glutamate 5-kinase (inhibited by pro, ADP)
5. glu + L-glutamate-5-semialdehyde <=> 2-oxoglutarate + L-ornithine
   catalysed by: ornithine-δ-aminotransferase [mitochondrion]; AruC (inhibited by cadaverine, N2-acetyl-L-Lysine, putrescine, L-2,4-diaminobutanoate, N-acetyl-L-ornithine); ornithine δ-aminotransferase (needs or is activated by PLP) (inhibited by val); ornithine δ-aminotransferase; ornithine aminotransferase; ornithine δ-transaminase (inhibited by val); RocD
6. arg + H2O <=> L-ornithine + urea
   catalysed by: ArcA (needs or is activated by arg, Mn2+) (inhibited by putrescine, L-ornithine, agmatine); arginase 2 (needs or is activated by Mn2+ [mitochondrial matrix]) (inhibited by pro [mitochondrial matrix], val [mitochondrial matrix], borate [mitochondrial matrix], L-citrulline [mitochondrial matrix], leu [mitochondrial matrix], ile [mitochondrial matrix], L-norvaline [mitochondrial matrix]); RocF (needs or is activated by Mn2+) (inhibited by L-ornithine); arginase; arginase 1 (needs or is activated by Mn2+, L-ornithine) (inhibited by L-arginino-succinate, lys, L-canavanine, L-homoarginine, D-octopine); ARG1
7. carbamoyl phosphate + L-ornithine <=> phosphate + L-citrulline + H+
   catalysed by: ArgF (inhibited by a sulfhydryl reagent, Zn2+, N-δ-(phosphonoacetyl)-L-ornithine); ornithine carbamoyltransferase; ornithine carbamoyltransferase [mitochondrion]; ArcB (needs or is activated by arg) (inhibited by ADP, CTP, phosphate, UTP, AMP, GTP, ATP); ArcB; ArgF; ArgI (inhibited by Zn2+, L-norvaline, phosphate, a sulfhydryl reagent, N-δ-(phosphonoacetyl)-L-ornithine); ArgF (inhibited by δ-N-(phosphonacetyl)-L-ornithine, Zn2+, L-ornithine, 2-aminobutanoate); OTCase (needs or is activated by 2-mercaptoethanol [mitochondrial matrix]) (inhibited by L-dithiothreitol [mitochondrial matrix], Zn2+ [mitochondrial matrix], L-norvaline [mitochondrial matrix])
8. gln + H2O => ammonium + glu
   catalysed by: GlsB (inhibited by Mg2+, Mn2+, phosphate); GlsA (inhibited by ampicillin, Mg2+, Mn2+, phosphate); glutaminase (needs or is activated by sulfate, phosphate, arsenate); glutaminase, kidney isoform (needs or is activated by phosphate); YbaS (inhibited by Hg2+, γ-glutamyl-ethylamide, Cu2+, 6-diazo-5-oxonorleucine, p-hydroxymercuribenzoate, Ag+, N5-methyl-L-glutamine, Pb2+, glu); YneH (needs or is activated by borate, triphosphate, glu, Mg2+, Ca2+, Mn2+, diphosphate, AMP) (inhibited by ATP, NADH, borate, adenosine tetraphosphate, ADP, NAD+, glu, NADP+, NADPH); GlsF; glutaminase, liver isoform (needs or is activated by ammonium [mitochondrion]); AsnB; pyridoxal 5'-phosphate synthase complex (YMR095C, YMR096W) (inhibited by 6-diazo-5-oxonorleucine)

Identifier: CITRULBIO-PWY
